KAT7: innate immunity interactions
Curated in InnateDB. Organism: Homo sapiens.

- EZH2 interacts with KAT7 (physical association). anti bait coimmunoprecipitation, epithelial cell, prostate gland, PMID 24457600; affinity chromatography technology, PMID 24457600